# 3-APMPA
Type: synthetic organic

Targets:
- GABAB receptor [Gabbr1|Gabbr2|Kctd8|Kctd12|Kctd16] (agonist, full agonist; pIC50 8.2; rat)
- GABAB receptor [GABBR1|GABBR2|KCTD8|KCTD12|KCTD16] (agonist, full agonist; pKi 5.1; human; PMID 11082110)